A drug

Properties
* Formula: C12H15AsN6OS2
* Exact mass: 397.9965
* Mol weight: 398.34

Efficacy
* Antiprotozoal

The drug described above: Melarsoprol (INN)
KEGG drug D00832
Also called: Mel B (TN)

Classification
* Anatomical Therapeutic Chemical (ATC) classification > P ANTIPARASITIC PRODUCTS, INSECTICIDES AND REPELLENTS > P01 ANTIPROTOZOALS > P01C AGENTS AGAINST LEISHMANIASIS AND TRYPANOSOMIASIS > P01CD Arsenic compounds > P01CD01 Melarsoprol
* Antimicrobials > Antiparasitics > Agents against Leishmaniasis and Trypanosomiasis > Arsenic compounds

Comment
* Arsenic compound
* Same as: C08001
* ATC code: P01CD01

Cross-references
* CAS: 494-79-1
* PubChem: 7847897
* ChEBI: 6729
* J-GLOBAL: J9.388B
